Pathway figure: RhoA/ROCK-YAP/TAZ Axis Regulates the Fibrotic Activity in Dexamethasone-Treated Human Trabecular Meshwork Cells
Paper: RhoA/ROCK-YAP/TAZ Axis Regulates the Fibrotic Activity in Dexamethasone-Treated Human Trabecular Meshwork Cells. Zhicheng Liu, et al. Front Mol Biosci. 2021;8:728932. PMC8450533, F4
Automatic matches of the figure's words to Homo sapiens gene names (unchecked): BIK, LAT, DAO, MB, CRK, NF1, RALGDS, RGL2, IDE, VAV2, RAD1, RHO, BAD, CDC42, CAD

Caption: Visualization of the Ras and Rap1 pathways (A) The Ras pathway (B) The Rap1 pathway. The red box indicated that these two signaling pathways passed through Rho.
